Androgens
Mus musculus, Comparative Toxicogenomics Database, MeSH D000728

Androgens affects the expression of mRNA:
- Cdh13, Igfbp3, Nkx3-1, Pbsn (PMID 17288544)
- Dio1, Selenop (PMID 16959840)
- Etv4 (PMID 9444656)
- Gpx5 (PMID 9175627)

Androgens deficiency results in decreased expression of mRNA:
- Axin2, Lef1, Lrp5, Rspo3, Shh, Wnt4 (PMID 29367455)

Androgens deficiency results in increased expression of mRNA:
- Cyb5a, Cyp21a1, Dhcr24, Fdps, Frzb, Hsd17b7 (PMID 29367455)

Androgens affects the expression of:
- Gpx3, Gpx5 (PMID 10645275)

Androgens results in increased expression of mRNA alternative form:
- Slco1a1, Slco1a5 (PMID 16807376)

Androgens results in increased expression of protein:
- Ar (PMID 15694414)

Androgens results in decreased expression of protein:
- Igfbp5 (PMID 17823924)

Androgens deficiency affects the activity of gene mutant form:
- Prkar1a (PMID 29367455)

Androgens results in decreased expression of mRNA alternative form:
- Slco1a1 (PMID 16807376)

Interactions in context:
- [Androgens deficiency affects the activity of PRKAR1A gene mutant form] which results in increased expression of AKR1C18 mRNA (PMID 29367455)
- Dihydrotestosterone inhibits the reaction [Androgens deficiency results in decreased expression of AXIN2 mRNA] (PMID 29367455)
- Dihydrotestosterone inhibits the reaction [Androgens deficiency results in increased expression of CYB5A mRNA] (PMID 29367455)
- CYP17A1 protein affects the chemical synthesis of Androgens (PMID 15761033)
- Dihydrotestosterone inhibits the reaction [Androgens deficiency results in increased expression of CYP21A1 mRNA] (PMID 29367455)
- Dihydrotestosterone inhibits the reaction [Androgens deficiency results in increased expression of DHCR24 mRNA] (PMID 29367455)
- Dihydrotestosterone inhibits the reaction [Androgens deficiency results in increased expression of FDPS mRNA] (PMID 29367455)
- Dihydrotestosterone inhibits the reaction [Androgens deficiency results in increased expression of HSD17B7 mRNA] (PMID 29367455)
- Dihydrotestosterone inhibits the reaction [Androgens deficiency results in decreased expression of LEF1 mRNA] (PMID 29367455)
- Dihydrotestosterone inhibits the reaction [Androgens deficiency results in decreased expression of LRP5 mRNA] (PMID 29367455)
- [Androgens deficiency affects the activity of PRKAR1A gene mutant form] which results in decreased expression of PIK3C2G mRNA (PMID 29367455)
- [Androgens deficiency affects the activity of PRKAR1A gene mutant form] which results in increased secretion of Corticosterone (PMID 29367455)
- Dexamethasone inhibits the reaction [PRKAR1A gene mutant form results in increased susceptibility to Androgens deficiency] (PMID 29367455)
- Dexamethasone inhibits the reaction [[PRKAR1A gene mutant form results in increased susceptibility to Androgens deficiency] which results in increased secretion of Corticosterone] (PMID 29367455)
- Dihydrotestosterone inhibits the reaction [Androgens deficiency affects the activity of PRKAR1A gene mutant form] (PMID 29367455)
- Dihydrotestosterone inhibits the reaction [[Androgens deficiency affects the activity of PRKAR1A gene mutant form] which results in increased secretion of Corticosterone] (PMID 29367455)
- Dihydrotestosterone inhibits the reaction [PRKAR1A gene mutant form results in increased susceptibility to Androgens deficiency] (PMID 29367455)
- Dihydrotestosterone inhibits the reaction [[PRKAR1A gene mutant form results in increased susceptibility to Androgens deficiency] which results in increased secretion of Corticosterone] (PMID 29367455)
- PRKAR1A gene mutant form results in increased susceptibility to Androgens deficiency (PMID 29367455)
- [PRKAR1A gene mutant form results in increased susceptibility to Androgens deficiency] which results in increased secretion of Corticosterone (PMID 29367455)
- Dihydrotestosterone inhibits the reaction [Androgens deficiency results in decreased expression of RSPO3 mRNA] (PMID 29367455)
- Dihydrotestosterone inhibits the reaction [Androgens deficiency results in decreased expression of SHH mRNA] (PMID 29367455)
- Dihydrotestosterone inhibits the reaction [Androgens deficiency results in decreased expression of WNT4 mRNA] (PMID 29367455)

Effects on cell and tissue processes:
- [PRKAR1A gene mutant form results in increased activation of protein kinase A activity] which results in increased susceptibility to Androgens deficiency, in Adrenal Cortex (PMID 29367455)
- [[PRKAR1A gene mutant form results in increased activation of protein kinase A activity] which results in increased susceptibility to Androgens deficiency] which results in decreased expression of PIK3C2G mRNA, in Adrenal Cortex (PMID 29367455)
- [[PRKAR1A gene mutant form results in increased activation of protein kinase A activity] which results in increased susceptibility to Androgens deficiency] which results in increased expression of CYB5A mRNA, in Adrenal Cortex (PMID 29367455)
- [[PRKAR1A gene mutant form results in increased activation of protein kinase A activity] which results in increased susceptibility to Androgens deficiency] which results in increased expression of CYP21A1 mRNA, in Adrenal Cortex (PMID 29367455)
- [[PRKAR1A gene mutant form results in increased activation of protein kinase A activity] which results in increased susceptibility to Androgens deficiency] which results in increased expression of SCARB1 mRNA, in Adrenal Cortex (PMID 29367455)
- [Cadmium affects androgen metabolic process] which results in increased abundance of Androgens, in Serum (PMID 31423163)
- [sodium arsenite affects androgen metabolic process] which results in decreased abundance of Androgens, in Serum (PMID 32991915)
- Androgens results in increased cell differentiation, in Wolffian Ducts (PMID 8912815)
- [Androgens co-treated with EGF] results in increased cell population proliferation, in Fetus, Genitalia, Female (PMID 8912815)
- Androgens results in increased cell population proliferation, in Fetus, Genitalia, Female (PMID 8912815)
- Androgens results in increased cell population proliferation, in Fibroblasts, Cell Line (PMID 2936615)
- Cyproterone Acetate inhibits the reaction [[Androgens co-treated with EGF] results in increased cell population proliferation], in Fetus, Genitalia, Female (PMID 8912815)
- Cyproterone Acetate inhibits the reaction [Androgens results in increased cell population proliferation], in Fibroblasts, Cell Line (PMID 2936615)
- [Androgens results in increased positive regulation of canonical Wnt signaling pathway] which results in decreased positive regulation of cAMP-dependent protein kinase activity, in Adrenal Cortex (PMID 29367455)
- Androgens results in increased positive regulation of canonical Wnt signaling pathway, in Adrenal Cortex (PMID 29367455)
